Organism: Zea mays
Source: GreenCells
Tissue: ears

Published markers (2):
- Zm00001d022424:  -; https://doi.org/10.1016/j.devcel.2020.12.015
- Zm00001d033310:  -; https://doi.org/10.1016/j.devcel.2020.12.015

Cell type: Pith, ears
